DLG4
Organism: Homo sapiens

Complexes listed under this subunit:
- KCNJ2 x2, DLG4 [PDB; PDB:6spz]
- DLG4-DLGAP1-SHANK3 complex: DLGAP1, DLG4, SHANK3 [CORUM; PMID 10527873]
- PSD95-FYN-NR2A complex: FYN, DLG4, GRIN2A [CORUM, Compleat; PMID 9892651]
- DLG4 x4 [PDB; PDB:3i4w, PDB:8ah6, PDB:6qjn, PDB:6qjl, PDB:6qji, PDB:6qjd, PDB:8ah4, PDB:6qjf]
- GluR delta-2 complex, postsynaptic (GluR delta-2, Shank1, Shank2, mGluR1 alpha, Homer, PSD-95): GRID2, DLG4, GRM1, HOMER1, SHANK2 [Compleat; PMID 15207857]